DTMP biosynthesis via salvage pathway in Vibrio vulnificus (strain YJ016)

Class: Pyrimidine metabolism

Sub-pathway: dTMP from thymine
Step 1 of 2: Thymidine phosphorylase, gene deoA (VV2678), UniProt Q7MI39, EC 2.4.2.4
  thymidine + phosphate = 2-deoxy-alpha-D-ribose 1-phosphate + thymine [RHEA:16037]
  Function: The enzymes which catalyze the reversible phosphorolysis of pyrimidine nucleosides are involved in the degradation of these compounds and in their utilization as carbon and energy sources, or in the rescue of pyrimidine bases for nucleotide synthesis.
  Evidence for the pathway: by sequence model
